Pathway figure: Metabolic map representing the main mechanisms that connect the xylose consumption pathway with the PHB producing pathway
Paper: Effect of nitrogen availability on the poly-3-d-hydroxybutyrate accumulation by engineered Saccharomyces cerevisiae. Diogo J. Portugal-Nunes, et al. AMB Express. 2017;7:35. PMC5296263, F1

Caption: Metabolic map representing the main mechanisms that connect the xylose consumption pathway with the PHB producing pathway. Two alternative xylose reductases (XR) are represented: wild-type XR from S. stipitis present in TMB4443 and a mutated version of it that has different cofactor affinity present in TMB4425. The size of the size of the letters in the XR alternatives represent the preference for NADPH or NADH (bigger size → higher affinity). Two alternative acetoacetyl-CoA reductases that are part of the PHB producing pathway from acetyl-CoA are also shown: the first from Cupriviadus necator (present in TMB4443) and the second from Allochromatium vinosum (present in TMB4425). The dashed arrows represent more than one metabolic reaction in order to simplify the scheme
